Organisms with evidence: Arabidopsis thaliana col, Methylomicrobium alcaliphilum 20Z, Nicotiana tabacum, Oryza sativa, Saccharomyces cerevisiae, Spinacia oleracea
Source: MetaCyc

Reaction steps:
1. sucrose + H2O => β-D-fructofuranose + D-glucopyranose (EC 3.2.1.26, 3.2.1.48)
   enzyme: sucrose invertase, gene not recorded
   enzyme: neutral/alkaline invertase [Arabidopsis thaliana], encoded by CINV2 (At4g09510)
   enzyme: sucrose α-glucosidase, gene not recorded (protein sucrase-isomaltase beta subunit + sucrase-isomaltase alpha subunit)
   enzyme: sucrose β-fructofuranosidase [Methylotuvimicrobium alcaliphilum 20Z], encoded by ams (G4T024)
   enzyme: sucrose invertase [Homo sapiens], encoded by SI
2. D-glucopyranose + ATP => D-glucopyranose 6-phosphate + ADP + H+ (EC 2.7.1.1, 2.7.1.2)
   enzyme: glucokinase [Streptococcus mutans], encoded by glk (Q8DVE8); activated by Co2+ (allosteric), Mn2+ (allosteric); inhibited by β-D-glucose 6-phosphate (competitive), ADP (noncompetitive)
   enzyme: D-glucopyranose 6-kinase [Homo sapiens], encoded by HK3 (P52790), HK1 (P19367); located in membrane
   enzyme: glucokinase [Escherichia coli], encoded by glk (b2388); inhibited by D-glucosamine, phosphoenolpyruvate (competitive); located in cytosol
   enzyme: hexokinase [Arabidopsis thaliana], encoded by HXK2 (At2g19860), HXK1 (At4g29130)
   enzyme: glucokinase [Saccharomyces cerevisiae], encoded by GLK1 (YCL040W)
   enzyme: glucokinase [Thermotoga maritima], encoded by glk (TM_1469); activated by Co2+ (allosteric), Mn2+ (allosteric), Mg2+ (allosteric)
   enzyme: ATP:D-glucose 6-phosphotransferase [Nicotiana tabacum], encoded by Hxk2 (Q6Q8A5); located in chloroplast stroma
   enzyme: D-glucopyranose 6-kinase [Homo sapiens], encoded by HK2 (P52789); located in mitochondrial outer membrane
   enzyme: α-D-glucopyranose 6-kinase [Homo sapiens], encoded by HK2 (P52789); located in mitochondrial outer membrane
   enzyme: glucokinase [Homo sapiens], encoded by GCK (P35557)
   enzyme: α-D-glucopyranose 6-kinase [Homo sapiens], encoded by HK3 (P52790), HK1 (P19367); located in membrane
   enzyme: glucokinase [Giardia intestinalis], encoded by GL50803_8826 (E2RU42); inhibited by ADP (competitive), β-D-glucose 6-phosphate (competitive)
   enzyme: glucokinase [Bacillus subtilis], encoded by glcK (BSU24850); located in cytosol
3. α-D-glucose 6-phosphate <=> β-D-fructofuranose 6-phosphate (EC 5.3.1.9)
   enzyme: phosphoglucose isomerase [Arabidopsis thaliana], encoded by PGI1 (At4g24620); located in plastid
   enzyme: glucose-6-phosphate isomerase [Escherichia coli], encoded by pgi (b4025); inhibited by phosphoenolpyruvate (competitive), D-gluconate 6-phosphate; located in cytosol
   enzyme: phosphohexose isomerase, gene not recorded; inhibited by Hg2+, Ni2+, Sr2+, Zn2+, Cd2+, D-gluconate 6-phosphate (competitive), D-ribulose 5-phosphate (competitive), D-ribose 5-phosphate (competitive)
   enzyme: glucose-6-phosphate isomerase [Saccharomyces cerevisiae], encoded by PGI1 (YBR196C)
   enzyme: glucose-6-phosphate isomerase, gene not recorded (protein cytosolic glucose-6-phosphate isomerase)
   enzyme: glucose-6-phosphate isomerase [Spinacia oleracea], encoded by GPIS; located in cytoplasm
   enzyme: glucose-6-phosphate isomerase [Bifidobacterium bifidum], encoded by pgi
   enzyme: glucose-6-phosphate isomerase [Sulfolobus tokodaii], encoded by ST0242 (STK_02420)
   enzyme: glucose-6-phosphate isomerase [Lactobacillus fermentum], encoded by fruI (Q83XM3)
   enzyme: glucose-6-phosphate isomerase [Lactococcus lactis], encoded by pgi (LL2168)
   enzyme: glucose-6-phosphate isomerase [Homo sapiens], encoded by GPI (P06744)
   enzyme: glucose-6-phosphate isomerase [Mycoplasma pneumoniae], encoded by pgi (MPN_250); located in cytosol
   enzyme: glucose-6-phosphate isomerase [Giardia intestinalis], encoded by GL50803_9115 (E2RTY6)
   enzyme: glucose-6-phosphate isomerase [Pyrococcus furiosus], encoded by pgiA (PF0196)
   enzyme: glucose-6-phosphate isomerase [Thermotoga maritima], encoded by pgi (TM_1385)
   enzyme: glucose-6-phosphate isomerase [Mycobacterium tuberculosis], encoded by pgi (Rv0946c); located in inner membrane (sensu Actinobacteria), cytosol
4. β-D-fructofuranose + ATP => H+ + β-D-fructofuranose 6-phosphate + ADP (EC 2.7.1.4)
   enzyme: fructokinase [Clostridium beijerinckii], encoded by scrK (Q9ZHJ6)
   enzyme: fructokinase [Arabidopsis thaliana], encoded by HXK1 (At4g29130)
   enzyme: fructokinase [Escherichia coli], encoded by mak (b0394); cofactors: Mg2+; inhibited by D-mannosamine (competitive); located in cytosol
   enzyme: fructokinase, gene not recorded; inhibited by β-D-fructofuranose 6-phosphate (noncompetitive), D-fructose, ADP
   enzyme: fructokinase, gene not recorded (protein fructokinase-Ia); cofactors: K+; inhibited by D-fructose
   enzyme: fructokinase, gene not recorded
   enzyme: fructokinase [Lactococcus lactis], encoded by Q09124; cofactors: Mg2+
   enzyme: fructokinase, gene not recorded; inhibited by D-fructose, β-D-fructofuranose 6-phosphate (noncompetitive)
   enzyme: fructokinase [Lactobacillus fermentum], encoded by fruK (Q8KMQ5)
   enzyme: fructokinase, gene not recorded (protein fructose kinase); inhibited by β-D-fructofuranose 6-phosphate (noncompetitive), D-fructose
   enzyme: fructokinase [Klebsiella pneumoniae], encoded by scrK (P26420); located in cytosol
   enzyme: ATP:D-fructose 6-phosphotransferase [Nicotiana tabacum], encoded by Hxk2 (Q6Q8A5); located in chloroplast stroma
   enzyme: fructokinase [Bifidobacterium longum], encoded by frk
   follows step 1

Genes (27): CINV2, ams, SI, glk, HK3, HK1, HXK2, GLK1, Hxk2, HK2, GCK, GL50803_8826, HXK1, glcK, PGI1, pgi, GPIS, ST0242, fruI, GPI, GL50803_9115, pgiA, scrK, mak, Q09124, fruK, frk

Pathway name: sucrose degradation III (sucrose invertase)

Identifier: PWY-621
Synonyms: sucrose mobilization
Pathway class: Sucrose Degradation
Expected taxonomic range: Archaea; Bacteria; Eukaryota
Key reactions: sucrose invertase
References: PMID 13172188, 11525517, 8220487, 4963242

Summary:
In this pathway sucrose is cleaved by invertase ( EC 3.2.1.26, β-fructofuranosidase). This enzyme acts on β-D-fructofuranosides, releasing β-D-fructofuranose. When acting on sucrose, the products are β-D-fructofuranose and D-glucopyranose.

Invertases were studied extensively in yeast [PMID 4963242, 13172188], from which the enzyme was originally isolated in 1860 [Berthelot60]. However, invertase activity is very common in plants and other organisms.

The plant invertase activity is found in the cytoplasm, vacuole, and apoplast [Dey97a].

The hexoses generated by invertase are used to meet the energy and substrate requirements of the organism for growth, storage, or energy production.
